MNXR114431: reaction in the MetaNetX namespace

Reaction: 2 2-iminio-3-(indol-3-yl)propanoate (MNXM726420) = protodeoxyviolaceinate (MNXM97268)
Not balanced or not checked.
Compounds:
- 2-iminio-3-(indol-3-yl)propanoate (MNXM726420; chebi:59193), C11H10N2O2, charge 0, SMILES [NH2+]=C(CC1=CNC2=C1C=CC=C2)C(=O)[O-]
- protodeoxyviolaceinate (MNXM97268; chebi:90907), C21H14N3O2, charge -1, SMILES O=C([O-])C1=C(C2=CNC3=C2C=CC=C3)C=C(C2=CNC3=C2C=CC=C3)N1

The same reaction in each source database:
- KEGG R11131: 2 IPA imine <=> Protodeoxyviolaceinic acid
